ATP + GDP = ADP + GTP ( Purine nucleotides and Nucleosides metabolism )
Source: INOH, through Pathway Commons. Organism: Homo sapiens.
Genes (7): NME1, NME2, NME3, NME4, NME5, NME6, NME7
Small molecules (4): ADP; ATP; GDP; GTP
These relations were computed from reaction records, so a cited paper may support only one of the underlying steps. Where INOH names a whole class, such as kinases, every member is listed, tested or not.

Relations between its molecules:
- Each of ATP, GTP, GDP is consumed under control of NME1, NME2, NME3, NME4, NME5, NME6, NME7.
- ADP is consumed under control of NME1, NME2 [PMID 15242782]; NME3, NME5, NME6, NME7; NME4 [PMID 9099850].
- ATP is used to produce ADP, GTP.
- Each of GTP, ADP is used to produce ATP.
- GDP is used to produce GTP [PMID 9853756, 11752597, 17084085]; ADP.
- Each of NME1, NME2 controls production of ATP, GDP, GTP; ADP [PMID 15242782].
- Each of NME3, NME5, NME6, NME7 controls production of ADP, ATP, GDP, GTP.
- NME4 controls production of ATP, GDP, GTP; ADP [PMID 9099850].
- ATP reacts with GDP.
- GTP reacts with ADP.